Automatic matches of the figure's words to Homo sapiens gene names (unchecked): PTGS1, PTGIS, SYK, ALOX15, PDPN, EDN1, HPGD, LPL, CD74, PRKAG3, ELOVL6, PTGS2, HADHB, QKI, ADIPOQ, UCP3

Caption: Six miRNAs and their target genes that are involved in milk fat metabolism in bovine mammary gland. The oval color represents the pathway that the target genes involved. Blue oval: Unsaturated fatty acid synthesis. Green oval: fatty acid biosynthesis. Red oval: fatty acid metabolism. Black oval: the targets involved in more than one metabolic pathway. The colored boxes represent the expression trend. Black rectangle: down-regulated miRNAs in pMEC-LL. Blue rectangle: up-regulated miRNAs in pMEC-LL.
Paper: Deep Sequencing and Screening of Differentially Expressed MicroRNAs Related to Milk Fat Metabolism in Bovine Primary Mammary Epithelial Cells. Binglei Shen, et al. Int J Mol Sci. 2016 Feb;17(2):200. PMC4783934, F4
Pathway figure: Six miRNAs and their target genes that are involved in milk fat metabolism in bovine mammary gland
